Ortholog: HCMV membrane glycoprotein US6
KEGG ortholog K22785
Symbol: US6

Pathways
* Human cytomegalovirus infection (map05163)

Networks
* Human cytomegalovirus (HCMV) (nt06167)
* HCMV US6 to antigen processing and presentation by MHC class I molecules (N00417)

Functional classification
* KEGG Orthology (KO) > Brite Hierarchies > Viral protein families > Viral proteins
* Viral proteins > dsDNA viruses > Human cytomegalovirus (Human herpesvirus 5)

References
* Kim Y et al. Human cytomegalovirus UL18 utilizes US6 for evading the NK and T-cell responses. PLoS Pathog 4:e1000123 (2008) doi:10.1371/journal.ppat.1000123
